Automatic matches of the figure's words to Homo sapiens gene names (unchecked): HES7, HES1, NOTCH1, HES4, NOTCH4, CSHL1, HES6, HES3, NOTCH3, NOTCH2, HES2, HES5

Caption: Canonical Notch signaling. In the canonical Notch signaling pathway, there are three main proteolytic cleavage events. The furin-mediated S1 cleavage is required to generate the mature form of the Notch receptor, which is then expressed on the cell membrane. Notch ligands expressed on neighboring cells bind to the receptor, which causes a conformational change in the extracellular domain of the receptor. This allows ADAM metalloproteases to perform the extracellular S2 cleavage. The freed extracellular domain bound to the ligand is endocytosed and ultimately degraded by the signal sending cell. The Notch extracellular truncation then undergoes a regulated cleavage at the S3 site by the γ-secretase complex. This cleavage releases the Notch intracellular domain (NICD), which then translocates to the nucleus and forms an active transcriptional complex with CSL and MAML. This leads to the transcription of various Notch effector genes such as the Hes/Hey genes.
Paper: Notch signaling in mammalian hair cell regeneration. Amber D. Slowik, et al. Trends Dev Biol. ;7:73-89. PMC4199338, Figure 1
Pathway figure: Canonical Notch signaling
